# arabinolytic transcriptional activator AraR
KEGG ortholog K21450
Symbol: ARAR

[Functional classification]
KEGG Orthology (KO) > Brite Hierarchies > Protein families: genetic information processing > Transcription factors
Transcription factors > Eukaryotic type > Zinc finger > Cys6 metabolic regulators in fungi

[References]
Battaglia E et al. Regulation of pentose utilisation by AraR, but not XlnR, differs in Aspergillus nidulans and Aspergillus niger. Appl Microbiol Biotechnol 91:387-97 (2011) PMID:21484208
